Transferred to 4.2.2.15
EC 3.2.1.138
Class: Hydrolases > Glycosylases > Glycosidases, i.e. enzymes that hydrolyse O- and S-glycosyl compounds

[Comment]
* Transferred entry: anhydrosialidase. Now EC 4.2.2.15, anhydrosialidase

[History]
* EC 3.2.1.138 created 1992, deleted 2003
